PHF23 (Homo sapiens): relations recorded in PhosphoSitePlus

PHF23 has its phosphorylation controlled by CDKL5 [PMID 21712546, 22115753, 22617229, 23186163, 23312004, 23749302 and 4 more].